MNXR201167: reaction in the MetaNetX namespace

Reaction: diphosphate + (6R,7S)-2,2,6-trimethyl-10-methylenebicyclo[5.4.0]undec-1(11)-ene = (2Z,6E)-farnesyl diphosphate
Mass and charge balanced.

The same reaction in each source database:
- Rhea 68840: (2Z,6E)-farnesyl diphosphate = (6R,7S)-2,2,6-trimethyl-10-methylenebicyclo[5.4.0]undec-1(11)-ene + diphosphate
